# 2-aminoadipate transaminase
KEGG ortholog K05825
Symbol: LYSN
EC: 2.6.1.-

Reactions catalysed
- L-Alanine + Glyoxylate <=> Pyruvate + Glycine (R00369)
- Glycine + 2-Oxoglutarate <=> Glyoxylate + L-Glutamate (R00372)
- L-2-Aminoadipate + 2-Oxoglutarate <=> 2-Oxoadipate + L-Glutamate (R01939)

Pathways
- Lysine biosynthesis (map00300)
- Glyoxylate and dicarboxylate metabolism (map00630)
- Metabolic pathways (map01100)
- Biosynthesis of secondary metabolites (map01110)
- 2-Oxocarboxylic acid metabolism (map01210)

Genes in model organisms
- Pseudomonas aeruginosa PAO1: PA1654

Cross-references
- COG: COG1167

References
- Miyazaki T et al. alpha-Aminoadipate aminotransferase from an extremely thermophilic bacterium, Thermus thermophilus. Microbiology 150:2327-34 (2004) doi:10.1099/mic.0.27037-0
